Automatic matches of the figure's words to Homo sapiens gene names (unchecked): ABI2

Caption: Proposed model for flooding tolerance in alfalfa. In flooding-tolerant cultivars, ABA is induced upon FS triggering PYL/PYR9 signaling molecules. This signaling pathway induces ABI2 and ABI5 while reducing the phosphorylated PP2C for increased expression of ABA-responsive elements, ABRE. ABA also induces a REM protein kinase SnRK1 along with its α and β subunits (KIN10 and KIN11) through ABI5. The increased expression of SnRK1 may trigger miR156 and channels resources towards the phenylpropanoid pathway. Induced miR156 expression silences SPL13, to mediate anthocyanin biosynthesis by its interaction with DFR, and other SPLs (SPL4, 7a, 8, 9 and 13a). The increased abundance of ABA metabolites antagonistically affects gibberellic acid, cytokinin and auxin hormones. To exploit the newly identified SPLs (1, 1a, 2a, 7, 7a, 8, 13a, 14 and 16) in alfalfa breeding, it will be necessary to investigate their functional roles individually and in combination in response to FS and other physiological responses.
Paper: Involvement of the miR156/SPL module in flooding response in Medicago sativa. Biruk A. Feyissa, et al. Sci Rep. 2021;11:3243. PMC7864954, F7
Pathway figure: Proposed model for flooding tolerance in alfalfa
